Fatty acid elongation in Escherichia coli
Subsystem of Escherichia coli str. B substr. BL21(DE3) (BioModels MODEL2408040002), a genome-scale metabolic model of Escherichia coli. It holds 17 reactions and 5 genes.
The model assigns no subsystems; reactions are grouped by the KEGG pathway of their KEGG reaction, so a group may be only a fragment of its pathway.

reaction | equation | compartment | EC | gene rule | PMID
HACD5: 3-hydroxyacyl-CoA dehydrogenase (3-oxododecanoyl-CoA) | 3-Oxododecanoyl-CoA + H+ + NADH <=> (S)-3-Hydroxydodecanoyl-CoA + NAD+ | cytosol | 1.1.1.211, 1.1.1.35 | fadB or fadJ | -
ECOAH5: 3-hydroxyacyl-CoA dehydratase (3-hydroxydodecanoyl-CoA) | (S)-3-Hydroxydodecanoyl-CoA <=> Trans-Dodec-2-enoyl-CoA + H2O | cytosol | 4.2.1.17, 4.2.1.74 | fadJ or fadB | -
ACACT7r: Acetyl-CoA C-acyltransferase (tetradecanoyl-CoA) (r) | Acetyl-CoA + Tetradecanoyl-CoA (n-C14:0CoA) <=> 3-Oxohexadecanoyl-CoA + CoA | cytosol | 2.3.1.155, 2.3.1.16, 2.3.1.9 | fadI or fadA | -
HACD7: 3-hydroxyacyl-CoA dehydrogenase (3-oxohexadecanoyl-CoA) | 3-Oxohexadecanoyl-CoA + H+ + NADH <=> (S)-3-Hydroxyhexadecanoyl-CoA + NAD+ | cytosol | 1.1.1.211, 1.1.1.35 | fadJ or fadB | -
ECOAH7: 3-hydroxyacyl-CoA dehydratase (3-hydroxyhexadecanoyl-CoA) | (S)-3-Hydroxyhexadecanoyl-CoA <=> H2O + Trans-Hexadec-2-enoyl-CoA | cytosol | 4.2.1.17, 4.2.1.74 | fadJ or fadB | -
ACACT2r: Acetyl-CoA C-acyltransferase (butanoyl-CoA) (r) | Acetyl-CoA + Butanoyl-CoA <=> 3-Oxohexanoyl-CoA + CoA | cytosol | 2.3.1.16, 2.3.1.9 | fadI or fadA | -
HACD2: 3-hydroxyacyl-CoA dehydrogenase (3-oxohexanoyl-CoA) | 3-Oxohexanoyl-CoA + H+ + NADH <=> (S)-3-Hydroxyhexanoyl-CoA + NAD+ | cytosol | 1.1.1.211, 1.1.1.35 | fadB or fadJ | -
ECOAH2: 3-hydroxyacyl-CoA dehydratase (3-hydroxyhexanoyl-CoA) | (S)-3-Hydroxyhexanoyl-CoA <=> H2O + Trans-Hex-2-enoyl-CoA | cytosol | 4.2.1.17, 4.2.1.74 | fadJ or fadB | -
ACACT4r: Acetyl-CoA C-acyltransferase (octanoyl-CoA) (r) | Acetyl-CoA + Octanoyl-CoA (n-C8:0CoA) <=> 3-Oxodecanoyl-CoA + CoA | cytosol | 2.3.1.16, 2.3.1.9 | fadI or fadA | -
HACD4: 3-hydroxyacyl-CoA dehydrogenase (3-oxodecanoyl-CoA) | 3-Oxodecanoyl-CoA + H+ + NADH <=> (S)-3-Hydroxydecanoyl-CoA + NAD+ | cytosol | 1.1.1.211, 1.1.1.35 | fadB or fadJ | -
ECOAH4: 3-hydroxyacyl-CoA dehydratase (3-hydroxydecanoyl-CoA) | (S)-3-Hydroxydecanoyl-CoA <=> Trans-Dec-2-enoyl-CoA + H2O | cytosol | 4.2.1.17, 4.2.1.74 | fadJ or fadB | -
ACACT6r: Acetyl-CoA C-acyltransferase (dodecanoyl-CoA) (r) | Acetyl-CoA + Dodecanoyl-CoA (n-C12:0CoA) <=> 3-Oxotetradecanoyl-CoA + CoA | cytosol | 2.3.1.16, 2.3.1.9 | fadI or fadA | -
HACD6: 3-hydroxyacyl-CoA dehydrogenase (3-oxotetradecanoyl-CoA) | 3-Oxotetradecanoyl-CoA + H+ + NADH <=> (S)-3-Hydroxytetradecanoyl-CoA + NAD+ | cytosol | 1.1.1.211, 1.1.1.35 | fadB or fadJ | -
ECOAH6: 3-hydroxyacyl-CoA dehydratase (3-hydroxytetradecanoyl-CoA) | (S)-3-Hydroxytetradecanoyl-CoA <=> H2O + Trans-Tetradec-2-enoyl-CoA | cytosol | 4.2.1.17, 4.2.1.74 | fadJ or fadB | -
FACOAE160: Fatty-acid-CoA thioesterase (hexadecanoate) | H2O + Palmitoyl-CoA (n-C16:0CoA) => CoA + H+ + Hexadecanoate (n-C16:0) | cytosol | 3.1.2.2, 3.1.2.22 | tesB | -
HACD3: 3-hydroxyacyl-CoA dehydrogenase (3-oxooctanoyl-CoA) | 3-Oxooctanoyl-CoA + H+ + NADH <=> (S)-3-Hydroxyoctanoyl-CoA + NAD+ | cytosol | 1.1.1.211, 1.1.1.35 | fadB or fadJ | -
ECOAH3: 3-hydroxyacyl-CoA dehydratase (3-hydroxyoctanoyl-CoA) | (S)-3-Hydroxyoctanoyl-CoA <=> H2O + Trans-Oct-2-enoyl-CoA | cytosol | 4.2.1.17, 4.2.1.74 | fadJ or fadB | -